MNXR165108: reaction in the MetaNetX namespace

Reaction: UDP (MNXM1102128) + H(+) (MNXM1) + Osmaronin (MNXM819521) = UDP-alpha-D-glucose (MNXM1364019) + (Z)-4-hydroxy-3-methylbut-2-enenitrile (MNXM819520)
Mass and charge balanced.
Compounds:
- UDP (MNXM1102128; chebi:58223), C9H11N2O12P2, charge -3, SMILES O=C1C=CN([C@@H]2O[C@H](COP(=O)([O-])OP(=O)([O-])[O-])[C@@H](O)[C@H]2O)C(=O)N1
- H(+) (MNXM1; mnx:PROTON), H, charge 1, SMILES [H+]
- Osmaronin (MNXM819521; chebi:173851), C11H17NO6, charge 0, SMILES C/C(=C/C#N)CO[C@@H]1O[C@H](CO)[C@@H](O)[C@H](O)[C@H]1O
- UDP-alpha-D-glucose (MNXM1364019; chebi:58885), C15H22N2O17P2, charge -2, SMILES O=C1C=CN([C@@H]2O[C@H](COP(=O)([O-])OP(=O)([O-])O[C@H]3O[C@H](CO)[C@@H](O)[C@H](O)[C@H]3O)[C@@H](O)[C@H]2O)C(=O)N1
- (Z)-4-hydroxy-3-methylbut-2-enenitrile (MNXM819520; metacycM:CPD-22480), C5H7NO, charge 0, SMILES C/C(=C/C#N)CO
EC numbers: 2.4.1.M51

The same reaction in each source database:
- MetaCyc RXN-20861: UDP-alpha-D-glucose + (Z)-4-hydroxy-3-methylbut-2-enenitrile => osmaronin + UDP + H+
